YodB/CatR regulon
Bacillus subtilis subsp. subtilis str. 168, RegPrecise 3

Biological process: Oxidative stress response
Effector: Diamide; Quinone
Regulator family: HxlR
Regulator locus tag: BSU33680, BSU19540
Regulog: YodB/CatR - Bacillales
Regulator type: Transcription factor
Regulation mode: repressor
Size: 6 genes in 5 operons
Method: comparative genomics reconstruction; positions are relative to the first gene's start codon

Regulated operons:
Operon azoR1
  Site: ACATACTATTTGTAAGT at -48 (score 5)
  azoR1 (BSU19230): FMN-dependent NADH-azoreductase
Operon yodC
  Site: AGTTACATTTAGTAAGC at -66 (score 5.3)
  yodC (BSU19550): Putative NAD(P)H nitroreductase
Operon spxA
  Site: ACTTACTTTTTTATAGT at -106 (score 4.6)
  spxA (BSU11500): RNA polymerase-binding transcriptional regulator of oxidative stress response
Operon catD-catE
  Site: GCTTACATTAAGTAAGT at -42 (score 5.5)
  catD (BSU08230): Catechol-2,3-dioxygenase membrane subunit
  catE (BSU08240): Catechol-2,3-dioxygenase subunit
Operon yodB
  Site: GCTTACTAAATGTAACT at -80 (score 5.3)
  yodB (BSU19540): Transcriptional regulator of oxidative stress, HxlR family
